This study
Mechanical Compression Regulates Brain Cancer Cell Migration Through MEK1/Erk1 Pathway Activation and GDF15 Expression. Maria Kalli, et al. Front Oncol. 2019;9:992. PMC6777415, F10

Proposed mechanism of this study. The proposed mechanism of the present study is that compressive force, applied on brain cancer cells, could activate MEK1/Erk1 pathway through EGFR/Ras/Raf activation, which as it is widely known, is just upstream of MEK1. Subsequently, MEK1/Erk1 could regulate the expression of several migration-related genes including GDF15, in order to re-organize the compression-disrupted actin cytoskeleton, which eventually facilitates cell migration. Finally, through a possible negative feedback loop, GDF15 could bind to its receptor and then suppress MEK1/Erk1 activation in order to regulate its levels in compressed cells. In this diagram, the arrows are of different width, so that thick arrows indicate a stronger compression-induced effect in the less aggressive cells, while thin arrows indicate a weaker effect in the highly aggressive cells, which could permit a possible tumor suppressing pathway to hinder the compression-induced MEK1/Erk1 mediated migratory effect.

Possible Mus musculus genes, matched automatically to the figure's text: Gdf15, Egf, ras
